Regulon: XylR regulon
Species: Bradyrhizobium sp. BTAi1
Database: RegPrecise 3
Biological process: Xylose utilization
Effector: Xylose
Regulator family: LacI
Regulator locus tag: BBta_2712
Regulog: XylR - Rhizobiales
Regulator type: Transcription factor
Regulation mode: repressor
Size: 6 genes in 1 operons
Method: comparative genomics reconstruction; positions are relative to the first gene's start codon

Regulated operons:
- xylR-xylB-xylA-xylG-xylH-xylF. Site: AATGAGTTGCGCACCTCAAA at -58 (score 5.1). Genes: xylR (BBta_2712): Transcriptional regulator for xylose utilization, LacI family; xylB (BBta_2713): Xylulose kinase (EC 2.7.1.17); xylA (BBta_2714): Xylose isomerase (EC 5.3.1.5); xylG (BBta_2715): Xylose ABC transporter, ATP-binding protein XylG; xylH (BBta_2716): Xylose ABC transporter, permease protein XylH; xylF (BBta_2717): Xylose ABC transporter, periplasmic xylose-binding protein XylF.
